MYC (MYC proto-oncogene, bHLH transcription factor) (part 2 of 5)
Homo sapiens, CollecTRI2

Regulator class: DNA-binding transcription factor
Content: signed links from curated resources and from text mining of abstracts (ExTRI2); counts in brackets are statements of an increase or a decrease

Activated targets, continued:
- HMGA1P6: ExTRI2; PMID 32127525
- HMGA2: ExTRI2 (2 up, 0 down); PMID 27180906, 32019809
- HMGCR: ExTRI2 (2 up, 0 down); PMID 24390662, 31432128, 35282044, 21262914
- HMGN2: HTRI, TFactS, DoRothEA_A (2 up, 0 down); PMID 12695333, 11085504
- HMMR: ExTRI2; PMID 30098420
- HMOX1: ExTRI2, HTRI, TFactS, NTNU Curated, DoRothEA_A (2 up, 1 down); PMID 12695333, 10600159, 28588027, 22689023, 8288554
- HNF1A: ExTRI2; PMID 33448691
- HNRNPA1: ExTRI2, HTRI, TRRUST, TFactS, SIGNOR, DoRothEA_A (12 up, 0 down); PMID 12747840, 12695333, 20010808, 35730371, 25948776, 26056150, 24626155
- HNRNPA2B1: ExTRI2, HTRI, TRRUST, TFactS, SIGNOR, DoRothEA_A (7 up, 0 down); PMID 12747840, 12695333, 20010808, 32826868
- HNRNPAB: ExTRI2; PMID 36657708, 21667264
- HNRNPC (heterogeneous nuclear ribonucleoprotein C): ExTRI2 (2 up, 0 down); PMID 37553596, 38067212
- HNRNPD: TFactS; PMID 11983916
- HNRNPH2: ExTRI2 (2 up, 0 down); PMID 21512137
- HNRNPU: ExTRI2; PMID 33040326, 37993881
- HOTAIR: ExTRI2; PMID 24953832, 31326549, 25385164
- HOXA1: ExTRI2; PMID 35223488
- HOXB4: ExTRI2 (2 up, 0 down); PMID 35211403
- HOXB8: ExTRI2; PMID 31591481
- HOXC-AS1: ExTRI2; PMID 31870402
- HPN: ExTRI2; PMID 19938013, 26198598
- HPRT1: ExTRI2; PMID 12584560
- HPSE (heparanase): ExTRI2 (2 up, 0 down); PMID 26689987
- HSF1: ExTRI2; PMID 29207593
- HSP90AA1: ExTRI2, TFactS, GEREDB (13 up, 1 down); PMID 11085504, 20170530, 14724288, 15856024, 26198598, 36497031
- HSP90AA2P: DoRothEA_A; PMID 12695333
- HSP90AB1: ExTRI2, TFactS; PMID 11983916, 12145275
- HSPA1A (heat shock protein family A (Hsp70) member 1A): TFactS
- HSPA4: ExTRI2, TRRUST, TFactS, DoRothEA_A (14 up, 1 down); PMID 1562593, 14519204, 9548565, 3678827, 10462715, 1658414, 26586481, 10446203 and 5 more
- HSPA5: ExTRI2 (2 up, 0 down); PMID 32558399, 33268949, 32724824
- HSPA8: HTRI, TFactS, DoRothEA_A (2 up, 0 down); PMID 12695333, 11983916
- HSPA9: ExTRI2, TFactS, DoRothEA_A (4 up, 0 down); PMID 11983916, 34535458
- HSPB1: ExTRI2; PMID 15856024, 16703398, 25997407
- HSPD1: ExTRI2, HTRI, TFactS, GEREDB, DoRothEA_A (6 up, 0 down); PMID 12695333, 11983916, 11085504, 14519204, 19022255, 15927499, 29080556
- HSPE1: HTRI, TFactS, DoRothEA_A (2 up, 0 down); PMID 12695333, 14519204, 11983916
- HSPH1: ExTRI2, TFactS (2 up, 0 down); PMID 11983916, 15856024
- HUWE1: ExTRI2 (2 up, 1 down); PMID 29966975, 30042175, 22754359
- IBSP: ExTRI2; PMID 24115157
- IBTK: ExTRI2; PMID 30975981
- ID1: ExTRI2, NTNU Curated (7 up, 0 down); PMID 20388787, 26330493, 15489884, 24177224, 22249264
- ID2: ExTRI2, HTRI, TRRUST, TFactS, NTNU Curated, DoRothEA_A (18 up, 4 down); PMID 12695333, 12545167, 12447693, 12824180, 18437010, 18483244, 20815767, 20375148 and 12 more
- IDH2: ExTRI2; PMID 34997181, 9165022
- IDO1: ExTRI2; PMID 31191540
- IFNG: ExTRI2 (2 up, 0 down); PMID 37163083, 37747317
- IGF1: ExTRI2; PMID 37908640
- IGF1R: ExTRI2 (3 up, 0 down); PMID 29518496, 31216925
- IGF2: ExTRI2, GEREDB (2 up, 2 down); PMID 16707459, 7531153, 23069990, 22505317
- IGF2BP1 (insulin like growth factor 2 mRNA binding protein 1): ExTRI2, TRRUST (5 up, 0 down); PMID 21252116, 21779431, 27180906, 31897227, 29163823
- IGF2BP3: ExTRI2 (2 up, 0 down); PMID 35136045, 27180906
- IGHD: ExTRI2 (2 up, 0 down); PMID 16277667, 3013623, 11431360, 22120970, 34534532, 31073073, 6439038, 23673335 and 9 more
- IL10: ExTRI2 (4 up, 0 down); PMID 35122827, 32799887, 26508814, 34858727
- IL1B: ExTRI2 (5 up, 1 down); PMID 16980582, 38082328, 31344482, 29143973, 8182922
- IL1R1 (interleukin 1 receptor type 1): ExTRI2; PMID 34753494
- IL23A: ExTRI2 (2 up, 0 down); PMID 31572367, 21961992
- IL33R: ExTRI2; PMID 7966623, 10341084
- IL6: ExTRI2, TRRUST (13 up, 1 down); PMID 19259613, 38082328, 38001573, 37347224, 31171361, 29769142, 16954375, 31344482 and 5 more
- IMPA2: ExTRI2, HTRI, DoRothEA_A; PMID 12695333, 38048842
- IMPDH1: ExTRI2, SIGNOR, Pavlidis2021 (4 up, 0 down); PMID 18628958
- IMPDH2: ExTRI2, SIGNOR, Pavlidis2021 (8 up, 0 down); PMID 18628958, 18677108, 37409959
- ING1: ExTRI2, TFactS; PMID 9102209
- ING4: ExTRI2 (3 up, 0 down); PMID 24762396, 20876797, 27527891
- INS: ExTRI2, NTNU Curated (2 up, 9 down); PMID 11799123, 28457793
- INSL4 (insulin like 4): ExTRI2; PMID 34093787
- INSR: ExTRI2, HTRI, TFactS, DoRothEA_A (2 up, 0 down); PMID 12695333, 29518496
- IPO7: ExTRI2, TRRUST (3 up, 0 down); PMID 22284678, 30207007
- IRAK1: ExTRI2 (3 up, 0 down); PMID 35085772
- IREB2: ExTRI2, GOA (2 up, 0 down); PMID 9924025, 10592328
- IRF4: ExTRI2; PMID 18568025, 34133930, 36689362, 27903272
- IRF9: ExTRI2, TFactS (3 up, 0 down); PMID 9207073
- IRS1: ExTRI2; PMID 22558377
- ISL1 (ISL LIM homeobox 1): ExTRI2; PMID 24845569
- ITGA1: ExTRI2 (3 up, 0 down); PMID 26096932, 29589300, 28871429, 28933766
- JAG1: ExTRI2; PMID 31191540, 37720048
- JAG2: ExTRI2 (4 up, 0 down); PMID 20133585, 24708907, 25576913
- JDP2: ExTRI2; PMID 23327920
- KAT2A (lysine acetyltransferase 2A): ExTRI2 (4 up, 1 down); PMID 26637399, 16724113, 20940306, 24371805
- KAT2B: TFactS; PMID 11983916
- KCNIP3: ExTRI2; PMID 36831504
- KCNQ1OT1: ExTRI2 (5 up, 1 down); PMID 34404765, 33451909, 35260554
- KCNQ3: ExTRI2; PMID 37748809
- KDM1A (lysine demethylase 1A): ExTRI2 (2 up, 0 down); PMID 30828079
- KDM2B (lysine demethylase 2B): ExTRI2 (2 up, 0 down); PMID 29335520, 10260175
- KHDRBS1: ExTRI2 (3 up, 0 down); PMID 31066450
- KHK (ketohexokinase): ExTRI2, TFactS; PMID 27088854
- KLK3 (kallikrein related peptidase 3): ExTRI2; PMID 28412251, 21051589, 18515984
- KLRK1: ExTRI2; PMID 24677544, 31040907
- KPNA2: ExTRI2 (2 up, 0 down); PMID 30542505, 30115078, 24735615
- KRT23: ExTRI2 (3 up, 0 down); PMID 30697791
- KTN1: ExTRI2 (4 up, 0 down); PMID 35866590, 30683916
- L2HGDH: ExTRI2; PMID 32101699
- LAP3: ExTRI2; PMID 25453285
- LAPTM4B: ExTRI2; PMID 29337428
- LARP1: ExTRI2 (2 up, 0 down); PMID 35195778, 38067212
- LAT: NTNU Curated (3 up, 0 down); PMID 22736142
- LCE1C: ExTRI2; PMID 29559659
- LDHA: ExTRI2, TRRUST, TFactS, SIGNOR, DoRothEA_A (37 up, 1 down); PMID 9723176, 11983916, 11085504, 14519204, 9192621, 34462561, 31804603, 27261617 and 50 more
- LDHB: ExTRI2, TFactS, DoRothEA_A (2 up, 0 down); PMID 11983916, 29377281
- LEF1: ExTRI2 (4 up, 0 down); PMID 31623618, 31897227
- LENEP: TFactS; PMID 11085504
- LGALS1: ExTRI2, TFactS; PMID 19351864, 8649381
- LGR5: ExTRI2 (2 up, 0 down); PMID 32427590, 27197180
- LHX2: ExTRI2; PMID 18655182
- LIG3: ExTRI2 (2 up, 0 down); PMID 25828893
- LIN28A: ExTRI2 (5 up, 1 down); PMID 23318446, 25418722, 19153603, 21553022, 25339690, 9165049, 22308265
- LIN28B: ExTRI2 (7 up, 0 down); PMID 36284068, 23318446, 22129484, 27007052, 25117712, 27180906, 29466730
- LINC00607: ExTRI2; PMID 35837599, 36740760
- LINC00839: ExTRI2 (2 up, 0 down); PMID 32619088
- LINC00958: ExTRI2 (3 up, 0 down); PMID 31413594, 35223488
- LINC01050: ExTRI2 (3 up, 0 down); PMID 34749766
- LINC01116: ExTRI2; PMID 31703161
- LINC01123: ExTRI2 (2 up, 0 down); PMID 31488218, 36804030
- LINC01234: ExTRI2; PMID 32246902
- LINC01410: ExTRI2 (2 up, 0 down); PMID 33712887
- LINC01433 (long independently transcribed non-coding RNA 1433): ExTRI2; PMID 30939038
- LINC01503: ExTRI2 (3 up, 0 down); PMID 33215429
- LMO1: ExTRI2; PMID 25522233
- LPL: ExTRI2; PMID 24056965
- LRP8: ExTRI2; PMID 38182558
- LRRN1: ExTRI2; PMID 18591937
- LTA4H: HTRI, TFactS, DoRothEA_A (2 up, 0 down); PMID 12747840, 12808131
- LTBP2: ExTRI2; PMID 34054916
- MALAT1: ExTRI2 (2 up, 0 down); PMID 28336564, 30683916
- MAML1: ExTRI2; PMID 35103750, 22383169
- MAP2K7 (mitogen-activated protein kinase kinase 7): ExTRI2; PMID 23461061
- MAP3K5: ExTRI2, TFactS; PMID 12646044
- MAP4K1: ExTRI2, NTNU Curated (8 up, 0 down); PMID 22801218
- MAP4K4: ExTRI2; PMID 31241916
- MAPK14: ExTRI2 (2 up, 0 down); PMID 16788862, 29143973
- MAPK8: ExTRI2; PMID 32515469
- MAPKAPK5: ExTRI2; PMID 21329882
- MAT1A: ExTRI2; PMID 17680562
- MAT2A: ExTRI2, TFactS; PMID 33756106, 29021282
- MAX: ExTRI2; PMID 10446908
- MBD3: ExTRI2; PMID 31519689
- MBTD1: ExTRI2; PMID 35705031
- MCL1: ExTRI2 (2 up, 1 down); PMID 27775704, 23680845, 17613437, 30975981, 37695389
- MCM10: ExTRI2; PMID 33340428
- MCM4: ExTRI2 (2 up, 0 down); PMID 37083957, 37153049
- MCM5: ExTRI2; PMID 37153049
- MCM6: ExTRI2; PMID 37083957, 32175271
- MDM2: ExTRI2, HTRI, GEREDB, NTNU Curated, DoRothEA_A (9 up, 3 down); PMID 12695333, 15655352, 10348347, 19649205, 15856024, 12902982, 26471359, 33425720 and 5 more
- ME2: ExTRI2; PMID 37253016
- MECOM (MDS1 and EVI1 complex locus): ExTRI2; PMID 31434871, 34584081
- MELK: ExTRI2; PMID 29416794
- METAP2: TFactS; PMID 11983916
- METTL1: HTRI, TFactS, DoRothEA_A (2 up, 0 down); PMID 12747840
- METTL3: ExTRI2 (2 up, 0 down); PMID 37774794
- METTL5: ExTRI2; PMID 36602428
- MGAT1: ExTRI2; PMID 37993881, 9884406
- MGST1: HTRI, TFactS, DoRothEA_A (2 up, 0 down); PMID 12695333, 11983916, 14519204
- MIF: ExTRI2, TFactS (2 up, 0 down); PMID 11085504, 27317567
- MIMT1 (MER1 repeat containing imprinted transcript 1): ExTRI2; PMID 1741383
- MINCR: ExTRI2 (7 up, 0 down); PMID 34662711, 26351698, 37215074, 30528230, 37285737, 26811502, 27345740
- MIR106B: ExTRI2; PMID 19096009
- MIR1245A: ExTRI2 (2 up, 0 down); PMID 22158906
- MIR130A: ExTRI2; PMID 24953832
- MIR130B: ExTRI2; PMID 34983615
- MIR133B: ExTRI2; PMID 31612498
- MIR141: ExTRI2 (4 up, 1 down); PMID 29559001, 20053927, 30718276
- MIR17HG: ExTRI2, GEREDB (27 up, 7 down); PMID 19887617, 20639536, 23438603, 26442266, 21806958, 31264378, 25140305, 23532756 and 32 more
- MIR181D: ExTRI2; PMID 28749470
- MIR185: ExTRI2; PMID 28869604
- MIR193A: ExTRI2 (2 up, 0 down); PMID 32410663
- MIR210: ExTRI2 (2 up, 0 down); PMID 34767926
- MIR210HG: ExTRI2 (3 up, 0 down); PMID 34767926
- MIR221: ExTRI2 (2 up, 0 down); PMID 32550556, 34493366
- MIR24-2: ExTRI2; PMID 23649631
- MIR25: ExTRI2; PMID 34983615
- MIR27A: ExTRI2; PMID 23649631, 28673967, 29415999
- MIR33B: ExTRI2; PMID 28729418
- MIR34B: ExTRI2; PMID 18802929
- MIR4253: ExTRI2; PMID 31632022
- MIR515-1: ExTRI2; PMID 27791094
- MIR515-2: ExTRI2; PMID 27791094
- MIR551B: ExTRI2; PMID 34983615
- MIR552 (microRNA 552): ExTRI2; PMID 30066856
- MIR567: ExTRI2; PMID 31078520
- MIR9-1: GEREDB; PMID 20173740
- MIR942: ExTRI2; PMID 25844602
- MLH1: ExTRI2 (2 up, 0 down); PMID 17275176, 15814658
- MLXIPL: GEREDB; PMID 17341548
- MME: ExTRI2, TRRUST (4 up, 0 down); PMID 11519042, 12087466, 7836923
- MMP11: ExTRI2; PMID 9550265
- MMP13: ExTRI2; PMID 9550265
- MMP15: ExTRI2 (2 up, 0 down); PMID 31191014
- MMP2: ExTRI2 (7 up, 0 down); PMID 30165468, 27104757, 19258038, 26499944
- MMP7: ExTRI2 (2 up, 0 down); PMID 31591387, 9550265
- MMP9: ExTRI2 (12 up, 0 down); PMID 30165468, 27104757, 12816956, 34132294, 17822927, 22067385, 18474440, 30479563 and 6 more
- MMS19: ExTRI2 (3 up, 0 down); PMID 37201439
- MNT: ExTRI2, TFactS, DoRothEA_A (2 up, 1 down); PMID 11983916, 19652553, 12702757
- MNX1 (motor neuron and pancreas homeobox 1): ExTRI2, HTRI, TFactS, DoRothEA_A (6 up, 0 down); PMID 12695333, 33782099, 33093444, 36476366, 36214649
- MPZ: ExTRI2; PMID 30907403
- MR1 (major histocompatibility complex, class I-related): ExTRI2 (3 up, 0 down); PMID 2467185
- MRC1: ExTRI2 (3 up, 0 down); PMID 28652407, 22067385, 32799887
- MSH2: ExTRI2, TFactS, DoRothEA_A (5 up, 0 down); PMID 11983916, 12808131, 16703398, 17275176, 15814658
- MSR1: ExTRI2 (2 up, 0 down); PMID 31972266
- MTA1: ExTRI2 (6 up, 0 down); PMID 17469181, 16172399, 21813470, 25153068, 31519689, 16434883
- MTBP: ExTRI2 (2 up, 0 down); PMID 31534534, 20305689, 24866769
- MTDH: ExTRI2, TRRUST (8 up, 0 down); PMID 17088530, 31054476, 30002443, 25304263, 26236947, 25065684, 23912246, 19723648 and 2 more
- MTHFD1: HTRI, TFactS, DoRothEA_A (2 up, 0 down); PMID 18414489, 12747840, 12808131
- MTHFD2 (methylenetetrahydrofolate dehydrogenase (NADP+ dependent) 2, methenyltetrahydrofolate cyclohydrolase): ExTRI2 (3 up, 0 down); PMID 36051358, 31257153, 34183356, 27325891
- MTOR: ExTRI2 (6 up, 1 down); PMID 18722373, 29666061, 28849072, 32380424, 29228674, 36195659, 26058079, 23661628 and 1 more
- MUC15: ExTRI2; PMID 32031702
- MUC16: ExTRI2 (4 up, 0 down); PMID 28108627, 36918912
- MUL1 (mitochondrial E3 ubiquitin protein ligase 1): ExTRI2; PMID 37925424
- MVK: ExTRI2; PMID 36289751
- MX1: ExTRI2; PMID 26175399
- MYB: ExTRI2 (3 up, 1 down); PMID 23237561, 30038718, 18722373, 31628193, 15471855
- MYCBP: ExTRI2 (3 up, 0 down); PMID 34277412, 20562918, 15979100
- MYCN: ExTRI2, NTNU Curated (5 up, 5 down); PMID 2669755, 15382088, 24859015, 15258910, 2456019, 31427086, 28358317, 11107117 and 4 more
- MYCT1: ExTRI2, SIGNOR (3 up, 0 down); PMID 11909865, 21998677, 26710964, 30283340, 37499454, 12673574, 33680912, 38021164 and 2 more
- MYF5: ExTRI2 (2 up, 1 down); PMID 27239431, 7970710, 12101422
- MYO1B: ExTRI2; PMID 29395313
- NAMPT: ExTRI2 (3 up, 0 down); PMID 30460421, 22190494
- NANOG (Nanog homeobox): ExTRI2 (4 up, 1 down); PMID 23132827, 31061957, 31266772, 27600094, 28964793, 22308265
- NAT10: ExTRI2, HTRI, DoRothEA_A (3 up, 0 down); PMID 12747840, 35834140
- NBN: ExTRI2, TFactS, NTNU Curated (7 up, 2 down); PMID 12637527, 16036916, 21297581, 28425984, 16428493, 23291854, 17431132, 33953544
- NCK1: ExTRI2 (2 up, 0 down); PMID 33629937
- NCR3LG1: ExTRI2 (4 up, 2 down); PMID 27622013, 34236140, 33483421
- NDUFAF2: ExTRI2, GEREDB (2 up, 0 down); PMID 15774466, 20070393, 26284262
- NEAT1: ExTRI2 (2 up, 0 down); PMID 32206038, 30153828, 34395239
- NES: NTNU Curated; PMID 21304179
- NET1: ExTRI2; PMID 22378020
- NEUROD1: ExTRI2 (4 up, 0 down); PMID 35612556, 37217468, 28089889, 36872049, 37873210, 23752226, 33514539
- NFATC1: ExTRI2 (2 up, 0 down); PMID 34933640, 25391636
- NFATC3: ExTRI2, NTNU Curated (2 up, 0 down); PMID 22330139
- NFE2L2: ExTRI2, SIGNOR (10 up, 4 down); PMID 29731393, 37358765, 31894125, 33859744, 34512173, 37549602, 36933392, 21734707 and 4 more
- NIFK: ExTRI2; PMID 25826659
- NLE1: ExTRI2 (2 up, 0 down); PMID 36219392
- NLK: ExTRI2; PMID 32722884
- NME1: ExTRI2, HTRI, TFactS, GEREDB, Pavlidis2021, DoRothEA_A (7 up, 0 down); PMID 18414489, 12695333, 11983916, 14519204, 11960382, 18628958, 36798339, 9278405
- NME2: ExTRI2, TFactS, GEREDB, DoRothEA_A (6 up, 1 down); PMID 14519204, 11960382, 18414489, 12119103, 16703398, 12702757
- NOL7: ExTRI2, HTRI, TRRUST, DoRothEA_A (4 up, 0 down); PMID 20206243
- NOP16: ExTRI2, NTNU Curated, Pavlidis2021 (8 up, 0 down); PMID 24835310, 18373870, 24317511, 21863248, 24425784, 37625836, 23370637
- NOP56: ExTRI2, TFactS, DoRothEA_A (2 up, 1 down); PMID 11983916, 24013231
- NOTCH1: ExTRI2 (7 up, 1 down); PMID 25671302, 31943342, 33675278, 23948289, 29423060, 32171747
- NOTCH3: ExTRI2 (2 up, 0 down); PMID 28446540
- NOVA1: ExTRI2; PMID 28791345, 28853272
- NPHS1 (NPHS1 adhesion molecule, nephrin): ExTRI2; PMID 28059119
- NPM1: ExTRI2, TFactS, NTNU Curated, DoRothEA_A (12 up, 0 down); PMID 11085504, 11983916, 14519204, 16857742, 11604407, 15589822, 30085406, 36282861 and 3 more
- NPM3: ExTRI2; PMID 37114782
- NRAS: ExTRI2, HTRI, TFactS, DoRothEA_A; PMID 12695333, 12119103
- NSUN2: ExTRI2 (5 up, 0 down); PMID 22995836, 16713953, 19740597, 19596847
- NTRK3: ExTRI2; PMID 35842032
- NUCLEOLIN: ExTRI2, HTRI, TFactS, IntAct, DoRothEA_A (6 up, 0 down); PMID 12695333, 11983916, 14519204, 24951594, 14559996, 10606642, 12145275, 10737792 and 6 more
- NUDT22: ExTRI2; PMID 36871087
- NUP155: HTRI, TFactS, DoRothEA_A (2 up, 0 down); PMID 12747840, 18414489
- NUP62: ExTRI2, TFactS; PMID 27035659, 25940283, 3915769
- NUSAP1: ExTRI2; PMID 19596847, 7715770
- NUTF2: TFactS; PMID 11983916
- OAZ1: ExTRI2; PMID 17680562
- OCLN: ExTRI2; PMID 37046128
- ODC1: ExTRI2, HTRI, TRRUST, TFactS, IntAct, GEREDB, NTNU Curated, DoRothEA_A (68 up, 5 down); PMID 8262968, 19789310, 21874531, 14519204, 26766587, 9293942, 7478599, 2109024 and 88 more
- OGT: ExTRI2 (2 up, 0 down); PMID 25636967
- OIP5: ExTRI2; PMID 29728583
- OLIG2: ExTRI2; PMID 26159421, 35736214, 27852622
- OPRK1 (opioid receptor kappa 1): NTNU Curated; PMID 12223547
- OSCP1: ExTRI2; PMID 23124592
- OTX2: ExTRI2; PMID 28401018
- PAICS: ExTRI2, HTRI, TFactS, Pavlidis2021, DoRothEA_A (2 up, 0 down); PMID 12695333, 18628958, 32218208, 27550065
- PARP1: ExTRI2, HTRI, TFactS, NTNU Curated, DoRothEA_A (4 up, 1 down); PMID 12695333, 23277454, 33134168, 37467687, 25828893, 32765691, 16703398, 30788663
- PAX3: ExTRI2, TFactS, GEREDB, NTNU Curated (2 up, 0 down); PMID 12095979
- PAX5: ExTRI2 (2 up, 1 down); PMID 36894688, 12406913, 17717600
- PAX7: ExTRI2; PMID 27239431
- PC: ExTRI2 (3 up, 0 down); PMID 31874204, 35121952
- PCAT1: ExTRI2; PMID 37828515, 34911936
- PCNA: ExTRI2, TRRUST, TFactS, DoRothEA_A (10 up, 1 down); PMID 18809243, 11085504, 1280813111085504, 8386381, 37083957, 8041712, 30662872, 22155254 and 7 more
- PCYT1A: ExTRI2, TFactS (4 up, 0 down); PMID 28686226
- PCYT2: ExTRI2; PMID 20427062
- PDAP1: ExTRI2 (2 up, 0 down); PMID 35716012
- PDCD1: ExTRI2; PMID 31604033
- PDCD10: ExTRI2, TFactS, Pavlidis2021 (2 up, 0 down); PMID 19442737
- PDE4B (phosphodiesterase 4B): ExTRI2; PMID 30528730
- PDGFA: ExTRI2, GEREDB (2 up, 0 down); PMID 1755845
- PDGFB: ExTRI2; PMID 32916216
- PDK1: ExTRI2 (4 up, 1 down); PMID 17785433, 20404562, 22195962, 26312753, 37332080
- PEG10: ExTRI2 (4 up, 0 down); PMID 16423995
- PFAS: Pavlidis2021; PMID 18628958
- PFKM: TFactS, SIGNOR (3 up, 0 down); PMID 11983916, 10823814
- PGAM1: ExTRI2; PMID 30587459
- PGK1: ExTRI2, TRRUST (2 up, 0 down); PMID 18809243, 35282044, 30349298, 28457968, 28749413
- PGP: ExTRI2; PMID 30825244
- PHB1 (prohibitin 1): ExTRI2, HTRI, TFactS, DoRothEA_A (3 up, 0 down); PMID 12695333, 11983916, 27981602, 12702757
- PHF10: ExTRI2; PMID 31012017
- PHF20L1 (PHD finger protein 20 like 1): ExTRI2; PMID 32494608
- PHF8 (PHD finger protein 8): ExTRI2; PMID 33111613, 27899639, 27689328
- PHGDH (phosphoglycerate dehydrogenase): ExTRI2 (2 up, 0 down); PMID 9164881, 37544925
- PIAS1: TFactS; PMID 11983916
- PIM1: ExTRI2; PMID 20515470
- PIM3: ExTRI2; PMID 21646687
- PIWIL1: ExTRI2 (2 up, 0 down); PMID 21939758
- PIWIL2: ExTRI2; PMID 25193865
- PKLR: ExTRI2, NTNU Curated (3 up, 0 down); PMID 17341548, 20382893, 9699482, 8509413
- PKM: ExTRI2, DoRothEA_A (13 up, 1 down); PMID 35689245, 30817743, 33204101, 36602428, 27485204, 33856720, 25948776, 27571379 and 12 more
- PKP1: ExTRI2, HTRI, TFactS, DoRothEA_A; PMID 12695333, 35182388
- PKP2: ExTRI2; PMID 12485423
- PLA2G4A: ExTRI2, HTRI, TFactS, DoRothEA_A (2 up, 0 down); PMID 12695333, 27335109
- PLA2G6: ExTRI2; PMID 28655161
- PLCG1: ExTRI2; PMID 37863665
- PLCG2: ExTRI2; PMID 28368423
- PLK1: ExTRI2 (6 up, 1 down); PMID 7715689, 7715234, 30260324, 8168241, 33754029, 34625423, 38104151, 33494392 and 3 more
- PLSCR1: ExTRI2; PMID 26679604
- PMAIP1: ExTRI2, TRRUST, TFactS, NTNU Curated, DoRothEA_A (19 up, 3 down); PMID 22216287, 18042711, 15856024, 25147211, 18641367, 33420360, 23816886, 26045051 and 7 more
- PNO1: ExTRI2, TFactS (4 up, 0 down); PMID 33664245
- PNPLA2: ExTRI2; PMID 23583398
- POLD1: ExTRI2; PMID 37105989
- POLE3: ExTRI2, HTRI, TFactS, DoRothEA_A (2 up, 0 down); PMID 12747840, 16403426
- POLI: ExTRI2 (3 up, 0 down); PMID 15723054, 21177653, 30486342, 15723053
- POLR2F (RNA polymerase II, I and III subunit F): ExTRI2, TFactS (2 up, 0 down); PMID 11983916, 7715077
- POLR3G: ExTRI2, TFactS (2 up, 0 down); PMID 35637192, 37894362
- POU2F2: ExTRI2 (3 up, 0 down); PMID 36849510, 27440728, 31088315
- POU3F2: ExTRI2 (2 up, 0 down); PMID 26387540, 26159421, 27852622
- POU5F1: ExTRI2 (4 up, 0 down); PMID 23088399, 23272250, 34117345, 25880909, 20221419, 30954402
- PPARG: ExTRI2 (2 up, 1 down); PMID 28652407, 22067385, 20097210
- PPARGC1B (PPARG coactivator 1 beta): ExTRI2 (2 up, 0 down); PMID 30768848, 17482131, 22014575
- PPAT: HTRI, TFactS, SIGNOR, Pavlidis2021, DoRothEA_A (6 up, 0 down); PMID 12695333, 14519204, 18628958
- PPID (peptidylprolyl isomerase D): HTRI, TFactS, DoRothEA_A (2 up, 0 down); PMID 12695333, 11085504
- PPIF: TFactS, DoRothEA_A (2 up, 0 down); PMID 11983916
- PPM1G (protein phosphatase, Mg2+/Mn2+ dependent 1G): ExTRI2; PMID 34290239
- PPP1R13L: ExTRI2; PMID 34395239
- PPP2R5D: ExTRI2; PMID 22893788
- PPP3CA: ExTRI2 (2 up, 0 down); PMID 32732916, 36681101
- PPRC1: ExTRI2 (2 up, 0 down); PMID 27789709
- PRDM9: ExTRI2; PMID 32138178, 28977801
- PRDX3: ExTRI2, TRRUST, TFactS, GEREDB, DoRothEA_A (6 up, 0 down); PMID 12011429, 19408305, 12702757
- PRG4: ExTRI2; PMID 25857705
- PRKAA2 (protein kinase AMP-activated catalytic subunit alpha 2): ExTRI2; PMID 26036281
- PRKACA: ExTRI2 (3 up, 0 down); PMID 12420224, 15197457
- PRKACB: ExTRI2 (5 up, 0 down); PMID 23504319, 12420224, 15197457
- PRKCB: ExTRI2 (2 up, 0 down); PMID 9101084, 1655253
- PRKCD: ExTRI2; PMID 17565738
- PRKDC: ExTRI2, HTRI, DoRothEA_A; PMID 12695333, 20940401, 27104757, 26049366
- PRMT1: ExTRI2 (2 up, 0 down); PMID 37310381, 32593299
- PRMT5 (protein arginine methyltransferase 5): ExTRI2 (6 up, 0 down); PMID 25970242, 33896016, 30941147, 31123343, 31694585
- PROM1: ExTRI2, TRRUST, NTNU Curated (3 up, 1 down); PMID 22945648, 27197180, 30182856
- PRPS2: ExTRI2, SIGNOR (3 up, 0 down); PMID 18677108, 30908912, 24855946
- PRR11 (proline rich 11): ExTRI2; PMID 34499617
- PRRT2: ExTRI2; PMID 1655253
- PSCA: ExTRI2; PMID 28971496
- PSMG1: HTRI, TFactS, DoRothEA_A (2 up, 0 down); PMID 12747840
- PTAFR: ExTRI2; PMID 7798905
- PTBP1: ExTRI2, TRRUST, SIGNOR (5 up, 0 down); PMID 20010808, 30930112
- PTCRA: ExTRI2; PMID 8378090, 21541507, 10372654
- PTGDR: ExTRI2 (4 up, 0 down); PMID 33782099, 36214649, 29728583
- PTGS2: ExTRI2 (5 up, 1 down); PMID 7935375, 18722373, 27335109, 16984727, 25812605
- PTK2: ExTRI2 (4 up, 0 down); PMID 33674746, 20708588, 36247016, 30370649, 21844326
- PTMA: ExTRI2, HTRI, TFactS, GEREDB, DoRothEA_A (13 up, 0 down); PMID 12695333, 8378090, 15840017, 9365169, 1378271, 17372028, 1989881, 8196628 and 10 more
- PTPN2: ExTRI2 (2 up, 0 down); PMID 19755676
- PTPN3: ExTRI2; PMID 8253532
- PVT1: ExTRI2 (9 up, 2 down); PMID 31677796, 37930852, 31943014, 26545364, 17503467, 34433589, 35090471, 22110125 and 14 more
- PYCR1: ExTRI2 (2 up, 0 down); PMID 22615405, 36978187
- PYCR2: ExTRI2 (2 up, 0 down); PMID 38101533
- RAB27B: ExTRI2; PMID 34753494
- RAB3D: ExTRI2; PMID 36280757
- RAC1: ExTRI2 (3 up, 0 down); PMID 26354330, 33451909, 26679840
- RAD51: ExTRI2, HTRI, TFactS, GEREDB, Pavlidis2021, DoRothEA_A (11 up, 3 down); PMID 12747840, 20940401, 30182856, 30638176, 27358488, 7715894, 28173629, 30736840 and 2 more
- RAN: ExTRI2, TFactS (4 up, 0 down); PMID 11085504, 23468463
